# Tetracenomycin A2 <=> Tetracenomycin X
KEGG reaction R06714

Equation:
Tetracenomycin A2 <=> Tetracenomycin X

Compounds:
* Tetracenomycin A2 (C12371, C23H18O8)
* Tetracenomycin X (C12380, C24H22O11)

Substrate-product pairs:
* Tetracenomycin A2 / Tetracenomycin X (RC02682)

Pathways:
* Biosynthesis of type II polyketide products (map01057)
* Biosynthesis of secondary metabolites (map01110)
